EC 1.4.3.12: cyclohexylamine oxidase (BRENDA) (part 1 of 2)
Synonyms: chaA, CHAO
KEGG pathways: Microbial metabolism in diverse environments

Tokieda, T.; Niimura, T.; Takamura,F.; Yamaha, T. Purification and some properties of cyclohexylamine oxidase from a Pseudomonas sp. (1977), J. Biochem., 81, 851-858.
Organisms: Pseudomonas sp.
Natural substrates and products: cyclohexylamine + O2 + H2O -> cyclohexanone + NH3 + H2O2 (highly specific for alicyclic primary amines, oxygen is the only electron acceptor)
Substrates and products: 1,2,3,4-tetrahydro-2-naphthylamine + O2 + H2O -> ? + NH3 + H2O2 (23% of the activity compared to cyclohexylamine); 1,2-cyclohexanediamine + O2 + H2O -> cyclohexaneamine + NH3 + H2O2 (18% of the activity compared to cyclohexylamine); cycloheptylamine + O2 + H2O -> cycloheptanone + NH3 + H2O2 (42% of the activity compared to cyclohexylamine)
Cofactors: FAD
Inhibitors (-): Cd2+ (38% inhibition at 10 mM); Cu2+ (complete inhibition at 10 mM); Hg2+ (complete inhibition at 10 mM); N-ethylmaleimide (27% inhibition at 0.05 mM); p-chloromercuribenzoate (91% inhibition at 0.0005 mM, partially reversed by glutathione); Quinacrine (45% inhibition at 2 mM, partially released by FAD); Zn2+ (48% inhibition at 10 mM)
KM: 0.25 mM for Cyclohexylamine
Specific activity: 29.6 µmol/min/mg
Source tissue: cell culture
Molecular weight: 80000 Da (gel filtration)
pH optimum: 6.8
Temperature optimum: 35 °C
Purification: to homogeneity, fractionation and chromatography steps

Iwaki, H.; Shimizu, M.; Tokuyama, T.; Hasegawa, Y. Biodegradation of cyclohexylamine by Brevibacterium oxydans IH-35A (1999), Appl. Environ. Microbiol., 65, 2232-2234.
Organisms: Microbacterium oxydans, Microbacterium oxydans IH-35A
Natural substrates and products: cyclohexylamine + O2 + H2O -> cyclohexanone + NH3 + H2O2 [Microbacterium oxydans, Microbacterium oxydans IH-35A]
Source tissue: cell culture (inducible by growth on cyclohexylamine) [Microbacterium oxydans]
pH optimum: 7-7.5 [Microbacterium oxydans]

Iwaki, H.; Shimizu, M.; Tokuyama, T.; Hasegawa, Y. Purification and characterization of a novel cyclohexylamine oxidase from the cyclohexylamine-degrading Brevibacterium oxydans IH-35A (1999), J. Biosci. Bioeng., 88, 264-268.
Organisms: Microbacterium oxydans, Microbacterium oxydans IH-35A
Natural substrates and products: cyclohexylamine + O2 + H2O -> cyclohexanone + NH3 + H2O2 (highly specific for alicyclic monoamines and aliphatic monoamines) [Microbacterium oxydans, Microbacterium oxydans IH-35A]; cyclopentylamine + O2 + H2O -> cyclopentanone + NH3 + H2O2 (highly specific for alicyclic monoamines and aliphatic monoamines) [Microbacterium oxydans, Microbacterium oxydans IH-35A]; N-methylcyclohexylamine + O2 + H2O -> cyclohexanone + methylamine + H2O2 (highly specific for alicyclic monoamines and aliphatic monoamines) [Microbacterium oxydans, Microbacterium oxydans IH-35A]; secondary butylamine + O2 + H2O -> butanone + NH3 + H2O2 (highly specific for alicyclic monoamines and aliphatic monoamines) [Microbacterium oxydans, Microbacterium oxydans IH-35A]
Inhibitors (-): Quinacrine [Microbacterium oxydans]; Quinine [Microbacterium oxydans]
KM: 1.23 mM for Cyclohexylamine [Microbacterium oxydans]
Source tissue: cell culture (inducible by growth on cyclohexylamine) [Microbacterium oxydans]
Post-translational modification: flavoprotein [Microbacterium oxydans]
Subunits: monomer (1 * 50000, SDS-PAGE) [Microbacterium oxydans]
Molecular weight: 50000 Da (gel filtration) [Microbacterium oxydans]
pH optimum: 7.4 [Microbacterium oxydans]
pH stability: 6-7 (stable between) [Microbacterium oxydans]
Thermal stability: 30 °C (stable up to) [Microbacterium oxydans]
Purification: to homogeneity, chromatography steps [Microbacterium oxydans]

Li, G.; Ren, J.; Iwaki, H.; Zhang, D.; Hasegawa, Y.; Wu, Q.; Feng, J.; Lau, P.C.; Zhu, D. Substrate profiling of cyclohexylamine oxidase and its mutants reveals new biocatalytic potential in deracemization of racemic amines (2014), Appl. Microbiol. Biotechnol., 98, 1681-1689.
Organisms: Microbacterium oxydans, Microbacterium oxydans IH-35A
Natural substrates and products: cyclohexylamine + O2 + H2O -> cyclohexanone + NH3 + H2O2 (best substrate) [Microbacterium oxydans, Microbacterium oxydans IH-35A]
Substrates and products: (R)-1-(4-chlorophenyl)ethylamine + O2 + H2O -> 1-(4-chlorophenyl)ethanone + NH3 + H2O2 [Microbacterium oxydans]; (R)-1-(4-fluorophenyl)ethanamine + O2 + H2O -> 1-(4-fluorophenyl)ethanone + NH3 + H2O2 [Microbacterium oxydans]; (R)-1-aminotetraline + O2 + H2O -> ? [Microbacterium oxydans]; (S)-1-(4-chlorophenyl)ethylamine + O2 + H2O -> 1-(4-chlorophenyl)ethanone + NH3 + H2O2 [Microbacterium oxydans]; (S)-1-(4-fluorophenyl)ethanamine + O2 + H2O -> 1-(4-fluorophenyl)ethanone + NH3 + H2O2 [Microbacterium oxydans]; (S)-1-aminoindan + O2 + H2O -> ? [Microbacterium oxydans]; (S)-1-aminotetraline + O2 + H2O -> ? [Microbacterium oxydans]; (S)-1-aminotetraline + O2 + H2O -> tetralone + NH3 + H2O2 [Microbacterium oxydans]; (S)-1-p-tolylethanamine + O2 + H2O -> 1-(4-methylphenyl)ethanone + NH3 + H2O2 [Microbacterium oxydans]; (S)-1-phenylethylamine + O2 + H2O -> ? [Microbacterium oxydans]; (S)-1-phenylpropan-1-amine + O2 + H2O -> 1-phenylpropionaldehyde + NH3 + H2O2 [Microbacterium oxydans]; (S)-2-aminohexane + O2 + H2O -> hexan-2-one + NH3 + H2O2 [Microbacterium oxydans]; 1-(4-fluorophenyl)ethanamine + O2 + H2O -> 1-(4-fluorophenyl)ethanone + NH3 + H2O2 [Microbacterium oxydans]; 1-phenylethanamine + O2 + H2O -> 1-phenylacetaldehyde + NH3 + H2O2 [Microbacterium oxydans]; 2-amino-4-phenylbutane + O2 + H2O -> 4-phenylbutan-2-one + NH3 + H2O2 [Microbacterium oxydans]; 2-amino-5-methylhexane + O2 + H2O -> 5-methylhexane-2-one + NH3 + H2O2 [Microbacterium oxydans]; 2-aminocyclohexanol + O2 + H2O -> ? [Microbacterium oxydans]; 2-aminoheptane + O2 + H2O -> heptan-2-one + NH3 + H2O2 [Microbacterium oxydans]; 2-aminonorbornane + O2 + H2O -> ? [Microbacterium oxydans]; 2-aminopentane + O2 + H2O -> pentan-2-one + NH3 + H2O2 [Microbacterium oxydans]; 2-ethyl-1-hexylamine + O2 + H2O -> 2-ethylhexanaldehyde + NH3 + H2O2 [Microbacterium oxydans]; 2-methylcyclohexanamine + O2 + H2O -> 2-methylcyclohexanone + NH3 + H2O2 [Microbacterium oxydans]; 4-methylbenzylamine + O2 + H2O -> 4-methylbenzaldehyde + NH3 + H2O2 [Microbacterium oxydans]; benzylamine + O2 + H2O -> benzaldehyde + NH3 + H2O2 [Microbacterium oxydans, Microbacterium oxydans IH-35A]; cyclohexylamine + O2 + H2O -> cyclohexanone + NH3 + H2O2 [Microbacterium oxydans, Microbacterium oxydans IH-35A]; cyclooctanamine + O2 + H2O -> cyclooctanone + NH3 + H2O2 [Microbacterium oxydans]; cyclopentylamine + O2 + H2O -> cyclopentanone + NH3 + H2O2 (best substrate) [Microbacterium oxydans]; deracemization of 1-aminotetraline by coupling wild type enzyme with a nonselective reducing agent NH3·BH3 is a route to norsertraline [Microbacterium oxydans, Microbacterium oxydans IH-35A]; trace activity with (R)-2-aminohexane, 1-hexylamine, (R)-(-)-1-phenylethylamine, (R)-1-p-tolylethanamine, (R)-1-aminoindan, (S)-(-)-Nalpha-dimethylbenzylamine, 2-methylpiperidine, 4-methylpiperidine, 2-methyl-1,2,3,4-tetrahydroquinoline, and N,N-dimethylcyclohexylamine. No activity with 1-naphthalen-1-ylethanamine [Microbacterium oxydans, Microbacterium oxydans IH-35A]; N-methylcyclohexanamine + O2 + H2O -> ? [Microbacterium oxydans]
Cofactors: FAD [Microbacterium oxydans]
KM: 0.07 mM for (S)-1-aminotetraline (mutant enzyme Y321F, at pH 6.5 and 30°C) [Microbacterium oxydans]; 0.08 mM for (S)-1-aminotetraline (mutant enzyme Y321A, at pH 6.5 and 30°C) [Microbacterium oxydans]; 0.08 mM for (S)-1-aminotetraline (wild type enzyme, at pH 6.5 and 30°C) [Microbacterium oxydans]; 0.21 mM for (S)-1-aminotetraline (mutant enzyme L353M, at pH 6.5 and 30°C) [Microbacterium oxydans]; 0.22 mM for cyclooctanamine (mutant enzyme Y321F, at pH 6.5 and 30°C) [Microbacterium oxydans]; 0.24 mM for cyclooctanamine (mutant enzyme Y321A, at pH 6.5 and 30°C) [Microbacterium oxydans]; 0.26 mM for (S)-1-aminotetraline (mutant enzyme M226A, at pH 6.5 and 30°C) [Microbacterium oxydans]; 0.32 mM for (S)-1-aminotetraline (mutant enzyme L199A, at pH 6.5 and 30°C) [Microbacterium oxydans]; 0.59 mM for cyclooctanamine (wild type enzyme, at pH 6.5 and 30°C) [Microbacterium oxydans]; 1.08 mM for Cyclohexylamine (wild type enzyme, at pH 6.5 and 30°C) [Microbacterium oxydans]; 1.89 mM for cyclooctanamine (mutant enzyme M226A, at pH 6.5 and 30°C) [Microbacterium oxydans]; 1.91 mM for cyclooctanamine (mutant enzyme L199A, at pH 6.5 and 30°C) [Microbacterium oxydans]; 2.04 mM for cyclooctanamine (mutant enzyme L353M, at pH 6.5 and 30°C) [Microbacterium oxydans]; 2.28 mM for Cyclohexylamine (mutant enzyme Y321F, at pH 6.5 and 30°C) [Microbacterium oxydans]; 3.39 mM for Cyclohexylamine (mutant enzyme L353M, at pH 6.5 and 30°C) [Microbacterium oxydans]; 4.76 mM for Cyclohexylamine (mutant enzyme M226A, at pH 6.5 and 30°C) [Microbacterium oxydans]; 5.94 mM for Cyclohexylamine (mutant enzyme Y321A, at pH 6.5 and 30°C) [Microbacterium oxydans]; 7.71 mM for Cyclohexylamine (mutant enzyme L199A, at pH 6.5 and 30°C) [Microbacterium oxydans]
kcat: 2.96 s-1 for (S)-1-aminotetraline (mutant enzyme Y321A, at pH 6.5 and 30°C) [Microbacterium oxydans]; 3.03 s-1 for cyclooctanamine (wild type enzyme, at pH 6.5 and 30°C) [Microbacterium oxydans]; 3.32 s-1 for (S)-1-aminotetraline (mutant enzyme Y321F, at pH 6.5 and 30°C) [Microbacterium oxydans]; 3.44 s-1 for cyclooctanamine (mutant enzyme Y321A, at pH 6.5 and 30°C) [Microbacterium oxydans]; 3.79 s-1 for cyclooctanamine (mutant enzyme Y321F, at pH 6.5 and 30°C) [Microbacterium oxydans]; 4.77 s-1 for Cyclohexylamine (mutant enzyme L199A, at pH 6.5 and 30°C) [Microbacterium oxydans]; 5.72 s-1 for (S)-1-aminotetraline (wild type enzyme, at pH 6.5 and 30°C) [Microbacterium oxydans]; 6.62 s-1 for cyclooctanamine (mutant enzyme L199A, at pH 6.5 and 30°C) [Microbacterium oxydans]; 7.06 s-1 for cyclooctanamine (mutant enzyme M226A, at pH 6.5 and 30°C) [Microbacterium oxydans]; 7.14 s-1 for (S)-1-aminotetraline (mutant enzyme L199A, at pH 6.5 and 30°C) [Microbacterium oxydans]; 7.68 s-1 for cyclooctanamine (mutant enzyme L353M, at pH 6.5 and 30°C) [Microbacterium oxydans]; 8.52 s-1 for Cyclohexylamine (mutant enzyme Y321A, at pH 6.5 and 30°C) [Microbacterium oxydans]; 8.54 s-1 for (S)-1-aminotetraline (mutant enzyme M226A, at pH 6.5 and 30°C) [Microbacterium oxydans]; 10.62 s-1 for (S)-1-aminotetraline (mutant enzyme L353M, at pH 6.5 and 30°C) [Microbacterium oxydans]; 10.93 s-1 for Cyclohexylamine (mutant enzyme Y321F, at pH 6.5 and 30°C) [Microbacterium oxydans]; 11.48 s-1 for Cyclohexylamine (wild type enzyme, at pH 6.5 and 30°C) [Microbacterium oxydans]; 15.25 s-1 for Cyclohexylamine (mutant enzyme L353M, at pH 6.5 and 30°C) [Microbacterium oxydans]; 16.33 s-1 for Cyclohexylamine (mutant enzyme M226A, at pH 6.5 and 30°C) [Microbacterium oxydans]
kcat/KM: 0.62 mM-1 s-1 for Cyclohexylamine (mutant enzyme L199A, at pH 6.5 and 30°C) [Microbacterium oxydans]; 1.43 mM-1 s-1 for Cyclohexylamine (mutant enzyme Y321A, at pH 6.5 and 30°C) [Microbacterium oxydans]; 3.43 mM-1 s-1 for Cyclohexylamine (mutant enzyme M226A, at pH 6.5 and 30°C) [Microbacterium oxydans]; 3.47 mM-1 s-1 for cyclooctanamine (mutant enzyme L199A, at pH 6.5 and 30°C) [Microbacterium oxydans]; 3.74 mM-1 s-1 for cyclooctanamine (mutant enzyme M226A, at pH 6.5 and 30°C) [Microbacterium oxydans]; 3.76 mM-1 s-1 for cyclooctanamine (mutant enzyme L353M, at pH 6.5 and 30°C) [Microbacterium oxydans]; 4.49 mM-1 s-1 for Cyclohexylamine (mutant enzyme L353M, at pH 6.5 and 30°C) [Microbacterium oxydans]; 4.79 mM-1 s-1 for Cyclohexylamine (mutant enzyme Y321F, at pH 6.5 and 30°C) [Microbacterium oxydans]; 5.14 mM-1 s-1 for cyclooctanamine (wild type enzyme, at pH 6.5 and 30°C) [Microbacterium oxydans]; 10.63 mM-1 s-1 for Cyclohexylamine (wild type enzyme, at pH 6.5 and 30°C) [Microbacterium oxydans]; 14.33 mM-1 s-1 for cyclooctanamine (mutant enzyme Y321A, at pH 6.5 and 30°C) [Microbacterium oxydans]; 17.23 mM-1 s-1 for cyclooctanamine (mutant enzyme Y321F, at pH 6.5 and 30°C) [Microbacterium oxydans]; 22.31 mM-1 s-1 for (S)-1-aminotetraline (mutant enzyme L199A, at pH 6.5 and 30°C) [Microbacterium oxydans]; 32.85 mM-1 s-1 for (S)-1-aminotetraline (mutant enzyme M226A, at pH 6.5 and 30°C) [Microbacterium oxydans]; 37 mM-1 s-1 for (S)-1-aminotetraline (mutant enzyme Y321A, at pH 6.5 and 30°C) [Microbacterium oxydans]; 47.43 mM-1 s-1 for (S)-1-aminotetraline (mutant enzyme Y321F, at pH 6.5 and 30°C) [Microbacterium oxydans]; 50.57 mM-1 s-1 for (S)-1-aminotetraline (mutant enzyme L353M, at pH 6.5 and 30°C) [Microbacterium oxydans]; 71.5 mM-1 s-1 for (S)-1-aminotetraline (wild type enzyme, at pH 6.5 and 30°C) [Microbacterium oxydans]
Specific activity: 0.013 µmol/min/mg (with 2-ethyl-1-hexylamine as substrate, wild type enzyme, at pH 6.5 and 30°C) [Microbacterium oxydans]; 0.018 µmol/min/mg (with (R)-1-(4-chlorophenyl)ethylamine as substrate, wild type enzyme, at pH 6.5 and 30°C) [Microbacterium oxydans]; 0.08 µmol/min/mg (with N-methylcyclohexanamine as substrate, wild type enzyme, at pH 6.5 and 30°C) [Microbacterium oxydans]; 0.084 µmol/min/mg (with (R)-1-(4-fluorophenyl)ethanamine as substrate, wild type enzyme, at pH 6.5 and 30°C) [Microbacterium oxydans]; 0.11 µmol/min/mg (with 4-methylbenzylamine as substrate, wild type enzyme, at pH 6.5 and 30°C) [Microbacterium oxydans]; 0.27 µmol/min/mg (with (S)-1-p-tolylethanamine as substrate, wild type enzyme, at pH 6.5 and 30°C) [Microbacterium oxydans]; 0.33 µmol/min/mg (with cyclopentylamine as substrate, wild type enzyme, at pH 6.5 and 30°C) [Microbacterium oxydans]; 0.34 µmol/min/mg (with benzylamine as substrate, wild type enzyme, at pH 6.5 and 30°C) [Microbacterium oxydans]; 0.68 µmol/min/mg (with 2-amino-4-phenylbutane as substrate, wild type enzyme, at pH 6.5 and 30°C) [Microbacterium oxydans]; 0.97 µmol/min/mg (with 2-aminocyclohexanol as substrate, wild type enzyme, at pH 6.5 and 30°C) [Microbacterium oxydans]; 1.033 µmol/min/mg (with cyclooctanamine as substrate, wild type enzyme, at pH 6.5 and 30°C) [Microbacterium oxydans]; 1.13 µmol/min/mg (with 2-aminopentane as substrate, wild type enzyme, at pH 6.5 and 30°C) [Microbacterium oxydans]; 1.2 µmol/min/mg (with 2-aminoheptane as substrate, wild type enzyme, at pH 6.5 and 30°C) [Microbacterium oxydans]; 1.49 µmol/min/mg (with 2-aminonorbornane hydrochloride as substrate, wild type enzyme, at pH 6.5 and 30°C) [Microbacterium oxydans]; 1.66 µmol/min/mg (with (S)-1-phenylpropropan-1-amine as substrate, wild type enzyme, at pH 6.5 and 30°C) [Microbacterium oxydans]; 2.35 µmol/min/mg (with (S)-1-aminoindan as substrate, wild type enzyme, at pH 6.5 and 30°C) [Microbacterium oxydans]; 2.36 µmol/min/mg (with 1-phenylethanamine as substrate, wild type enzyme, at pH 6.5 and 30°C) [Microbacterium oxydans]; 2.62 µmol/min/mg (with (S)-1-(4-chlorophenyl)ethylamine as substrate, wild type enzyme, at pH 6.5 and 30°C) [Microbacterium oxydans]; 2.79 µmol/min/mg (with (S)-2-aminohexane as substrate, wild type enzyme, at pH 6.5 and 30°C) [Microbacterium oxydans]; 3.058 µmol/min/mg (with 2-methylcyclohexanamine as substrate, wild type enzyme, at pH 6.5 and 30°C) [Microbacterium oxydans]; 3.37 µmol/min/mg (with 1-(4-fluorophenyl)ethanamine as substrate, wild type enzyme, at pH 6.5 and 30°C) [Microbacterium oxydans]; 3.51 µmol/min/mg (with (S)-(-)-1-phenylethylamine as substrate, wild type enzyme, at pH 6.5 and 30°C) [Microbacterium oxydans]; 3.6 µmol/min/mg (with 2-amino-5-methylhexane as substrate, wild type enzyme, at pH 6.5 and 30°C) [Microbacterium oxydans]; 4.56 µmol/min/mg (with (S)-1-(4-fluorophenyl)ethanamine as substrate, wild type enzyme, at pH 6.5 and 30°C) [Microbacterium oxydans]; 5.6 µmol/min/mg (with cyclohexylamine as substrate, wild type enzyme, at pH 6.5 and 30°C) [Microbacterium oxydans]; 5.69 µmol/min/mg (with (S)-1-aminotetraline as substrate, wild type enzyme, at pH 6.5 and 30°C) [Microbacterium oxydans]
Variants: L199A (the mutant shows generally lower activity (decrease of 15-97%) towards most substrates compared to wild type enzyme with the exception of the larger substrates, such as cyclooctanamine and bicyclic (S)-1-aminotetraline) [Microbacterium oxydans]; L353M (the mutant shows 7-445% higher activity towards primary aliphatic amines with cycloalkane or aromatic moieties) [Microbacterium oxydans]; M226A (the mutant displays an enhanced activity (5-400%) towards most substrates) [Microbacterium oxydans]; Y321A (the mutant shows higher catalytic efficiency towards cyclooctanamine compared to the wild type enzyme) [Microbacterium oxydans]; Y321F (the mutant shows higher catalytic efficiency towards cyclooctanamine compared to the wild type enzyme) [Microbacterium oxydans]
Subunits: x * 50000, SDS-PAGE [Microbacterium oxydans]
Molecular weight: 50000 Da (x * 50000, SDS-PAGE) [Microbacterium oxydans]
pH optimum: 6.5 [Microbacterium oxydans]
pH stability: 6-9 (the enzyme retains more than 70% of its original activity over a broad range of pH 6.09.0 at 4°C for 24 h. However, stability decreases quickly in more acidic condition) [Microbacterium oxydans]
Thermal stability: 40 °C (the wild type enzyme is stable at 40°C for at least 30 min, but decreases rapidly above 40°C) [Microbacterium oxydans]
Cloning: expressed in Escherichia coli BL21(DE3) cells [Microbacterium oxydans]
Purification: DEAE column chromatography, and gel filtration [Microbacterium oxydans]
Names used: CHAO [Microbacterium oxydans]

Leisch, H.; Grosse, S.; Iwaki, H.; Hasegawa, Y.; Lau, P. Cyclohexylamine oxidase as a useful biocatalyst for the kinetic resolution and dereacemization of amines (2012), Can. J. Chem., 90, 39-45.
Organisms: Microbacterium oxydans, Microbacterium oxydans IH-35A
Natural substrates and products: cyclohexylamine + O2 + H2O -> cyclohexanone + NH3 + H2O2 (100% activity) [Microbacterium oxydans, Microbacterium oxydans IH-35A]
Substrates and products: (R)-2-heptylamine + O2 + H2O -> heptan-2-one + NH3 + H2O2 (0.1% activity compared to cyclohexylamine) [Microbacterium oxydans, Microbacterium oxydans IH-35A]; (S)-2-heptylamine + O2 + H2O -> heptan-2-one + NH3 + H2O2 (25% activity compared to cyclohexylamine) [Microbacterium oxydans]; (S)-alpha-methylbenzylamine + O2 + H2O -> ? (55% activity compared to cyclohexylamine) [Microbacterium oxydans]; 1-(4-chlorophenyl)ethanamine + O2 + H2O -> ? (35% activity compared to cyclohexylamine) [Microbacterium oxydans]; 1-(4-fluorophenyl)ethanamine + O2 + H2O -> ? (61% activity compared to cyclohexylamine) [Microbacterium oxydans]; 1-(4-methylphenyl)ethanamine + O2 + H2O -> ? (5% activity compared to cyclohexylamine) [Microbacterium oxydans]; 1-(4-methylphenyl)methanamine + O2 + H2O -> ? (1% activity compared to cyclohexylamine) [Microbacterium oxydans]; 1-(naphthalen-1-yl)ethanamine + O2 + H2O -> ? (1% activity compared to cyclohexylamine) [Microbacterium oxydans]; 1-indanamine + O2 + H2O -> 1-indanone + NH3 + H2O2 (27% activity compared to cyclohexylamine) [Microbacterium oxydans]; 1-phenylethanamine + O2 + H2O -> 1-phenylethanone + NH3 + H2O2 (48% activity compared to cyclohexylamine) [Microbacterium oxydans]; 2-heptylamine + O2 + H2O -> heptan-2-one + NH3 + H2O2 (24% activity compared to cyclohexylamine) [Microbacterium oxydans]; 2-methylcyclohexanamine + O2 + H2O -> ? (56% activity compared to cyclohexylamine) [Microbacterium oxydans]; 2-methylpropan-1-amine + O2 + H2O -> ? (0.1% activity compared to cyclohexylamine) [Microbacterium oxydans]; 3-phenylpropan-1-amine + H2O + O2 -> ? + NH3 + H2O2 (7% activity compared to cyclohexylamine) [Microbacterium oxydans, Microbacterium oxydans IH-35A]; 4-methylcyclohexylamine + O2 + H2O -> ? (133% activity compared to cyclohexylamine) [Microbacterium oxydans]; 4-methylpiperidine + O2 + H2O -> ? (0.1% activity compared to cyclohexylamine) [Microbacterium oxydans]; 4-phenylbutan-2-amine + O2 + H2O -> ? (12% activity compared to cyclohexylamine) [Microbacterium oxydans]; 5-methylhexan-2-amine + O2 + H2O -> ? (9% activity compared to cyclohexylamine) [Microbacterium oxydans]; 6-amino-2-methylheptan-2-ol + O2 + H2O -> ? (0.1% activity compared to cyclohexylamine) [Microbacterium oxydans]; bicyclo[2.2.1]heptan-2-amine + O2 + H2O -> ? (2% activity compared to cyclohexylamine) [Microbacterium oxydans]; butan-2-amine + O2 + H2O -> ? (3% activity compared to cyclohexylamine) [Microbacterium oxydans]; cycloheptanamine + O2 + H2O -> ? (75% activity compared to cyclohexylamine) [Microbacterium oxydans]; cyclooctanamine + O2 + H2O -> ? (23% activity compared to cyclohexylamine) [Microbacterium oxydans]; hexan-1-amine + O2 + H2O -> ? (1% activity compared to cyclohexylamine) [Microbacterium oxydans]; no activity with (R)-alpha-methylbenzylamine, 2-methylpiperidine and tetrahydroquinaldine [Microbacterium oxydans, Microbacterium oxydans IH-35A]; when cyclohexylamine oxidase in combination with a borane-ammonia complex as reducing agent is applied to the deracemization of several substrates, excellent enantiomeric ratios (higher than 99:1) and good isolated yields (62-75%) of the corresponding (R)-amines are obtained [Microbacterium oxydans, Microbacterium oxydans IH-35A]; N-methylcyclohexanamine + O2 + H2O -> ? (6% activity compared to cyclohexylamine) [Microbacterium oxydans]; trans-2-aminocyclohexanol + O2 + H2O -> ? (16% activity compared to cyclohexylamine) [Microbacterium oxydans]
Cloning: expressed in Escherichia coli BL21 cells [Microbacterium oxydans]
Application: synthesis (the enzyme is a useful biocatalyst for the kinetic resolution and dereacemization of amines) [Microbacterium oxydans]
Names used: CHAO [Microbacterium oxydans]

Mirza, I.A.; Burk, D.L.; Xiong, B.; Iwaki, H.; Hasegawa, Y.; Grosse, S.; Lau, P.C.; Berghuis, A.M. Structural analysis of a novel cyclohexylamine oxidase from Brevibacterium oxydans IH-35A (2013), PLoS ONE, 8, e60072.
Organisms: Microbacterium oxydans, Microbacterium oxydans IH-35A
Protein: M5AWH1 [Microbacterium oxydans, Microbacterium oxydans IH-35A]
Natural substrates and products: cyclohexylamine + O2 + H2O -> cyclohexanone + NH3 + H2O2 [Microbacterium oxydans, Microbacterium oxydans IH-35A]
Subunits: monomer (1 * 50000, SDS-PAGE) [Microbacterium oxydans]
Molecular weight: 50000 Da (gel filtration) [Microbacterium oxydans]
Crystal structure: hanging drop vapor diffusion method, using 30% (w/v) PEG 8000 and 0.2 M sodium acetate trihydrate in 0.1 M sodium cacodylate pH 6.5 [Microbacterium oxydans]
Cloning: expressed in Escherichia coli BL21 cells [Microbacterium oxydans]
Purification: DEAE cellulose DE-52 column chromatography, and Toyopearl Butyl-650S column chromatography [Microbacterium oxydans]
Names used: CHAO [Microbacterium oxydans]

Li, G.; Ren, J.; Yao, P.; Duan, Y.; Zhang, H.; Wu, Q.; Feng, J.; Lau, P.; Zhu, D. Deracemization of 2-methyl-1,2,3,4-tetrahydroquinoline using mutant cyclohexylamine oxidase obtained by iterative saturation mutagenesis (2014), ACS Catal., 4, 903-908 .
Organisms: Microbacterium oxydans, Microbacterium oxydans IH-35A
Natural substrates and products: cyclohexylamine + O2 + H2O -> cyclohexanone + NH3 + H2O2 [Microbacterium oxydans, Microbacterium oxydans IH-35A]
Substrates and products: (S)-1-phenylethanamine + O2 + H2O -> ? + NH3 + H2O2 [Microbacterium oxydans, Microbacterium oxydans IH-35A]; 2-methyl-1,2,3,4-tetrahydroquinoline + O2 + H2O -> (R)-2-methyl-1,2,3,4-tetrahydroquinoline + NH3 + H2O2 [Microbacterium oxydans, Microbacterium oxydans IH-35A]
KM: 0.27 mM for 2-methyl-1,2,3,4-tetrahydroquinoline (mutant enzyme T198F/L199S/M226F, at pH 6.5 and 30°C) [Microbacterium oxydans]; 0.29 mM for 2-methyl-1,2,3,4-tetrahydroquinoline (mutant enzyme Y459T, at pH 6.5 and 30°C) [Microbacterium oxydans]; 0.36 mM for 2-methyl-1,2,3,4-tetrahydroquinoline (mutant enzyme T198F/L199S, at pH 6.5 and 30°C) [Microbacterium oxydans]; 0.56 mM for (S)-1-phenylethanamine (wild type enzyme, at pH 6.5 and 30°C) [Microbacterium oxydans]; 0.62 mM for 2-methyl-1,2,3,4-tetrahydroquinoline (mutant enzyme M226F, at pH 6.5 and 30°C) [Microbacterium oxydans]; 0.66 mM for (S)-1-phenylethanamine (mutant enzyme M226F, at pH 6.5 and 30°C) [Microbacterium oxydans]; 0.69 mM for 2-methyl-1,2,3,4-tetrahydroquinoline (mutant enzyme T198F, at pH 6.5 and 30°C) [Microbacterium oxydans]; 0.79 mM for (S)-1-phenylethanamine (mutant enzyme Y459T, at pH 6.5 and 30°C) [Microbacterium oxydans]; 0.91 mM for (S)-1-phenylethanamine (mutant enzyme L199T, at pH 6.5 and 30°C) [Microbacterium oxydans]; 0.99 mM for (S)-1-phenylethanamine (mutant enzyme T198F, at pH 6.5 and 30°C) [Microbacterium oxydans]; 0.99 mM for (S)-1-phenylethanamine (mutant enzyme T198F/L199S/M226F, at pH 6.5 and 30°C) [Microbacterium oxydans]; 1.03 mM for (S)-1-phenylethanamine (mutant enzyme T198F/L199S, at pH 6.5 and 30°C) [Microbacterium oxydans]; 1.06 mM for 2-methyl-1,2,3,4-tetrahydroquinoline (wild type enzyme, at pH 6.5 and 30°C) [Microbacterium oxydans]; 1.12 mM for 2-methyl-1,2,3,4-tetrahydroquinoline (mutant enzyme L199T, at pH 6.5 and 30°C) [Microbacterium oxydans]
kcat: 0.003 s-1 for 2-methyl-1,2,3,4-tetrahydroquinoline (wild type enzyme, at pH 6.5 and 30°C) [Microbacterium oxydans]; 0.06 s-1 for 2-methyl-1,2,3,4-tetrahydroquinoline (mutant enzyme M226F, at pH 6.5 and 30°C) [Microbacterium oxydans]; 0.15 s-1 for 2-methyl-1,2,3,4-tetrahydroquinoline (mutant enzyme T198F, at pH 6.5 and 30°C) [Microbacterium oxydans]; 0.16 s-1 for (S)-1-phenylethanamine (mutant enzyme Y459T, at pH 6.5 and 30°C) [Microbacterium oxydans]; 0.19 s-1 for (S)-1-phenylethanamine (mutant enzyme T198F/L199S/M226F, at pH 6.5 and 30°C) [Microbacterium oxydans]; 0.23 s-1 for 2-methyl-1,2,3,4-tetrahydroquinoline (mutant enzyme L199T, at pH 6.5 and 30°C) [Microbacterium oxydans]; 0.25 s-1 for 2-methyl-1,2,3,4-tetrahydroquinoline (mutant enzyme T198F/L199S, at pH 6.5 and 30°C) [Microbacterium oxydans]; 0.27 s-1 for 2-methyl-1,2,3,4-tetrahydroquinoline (mutant enzyme Y459T, at pH 6.5 and 30°C) [Microbacterium oxydans]; 0.29 s-1 for (S)-1-phenylethanamine (mutant enzyme T198F/L199S, at pH 6.5 and 30°C) [Microbacterium oxydans]; 0.31 s-1 for 2-methyl-1,2,3,4-tetrahydroquinoline (mutant enzyme T198F/L199S/M226F, at pH 6.5 and 30°C) [Microbacterium oxydans]; 0.76 s-1 for (S)-1-phenylethanamine (mutant enzyme L199T, at pH 6.5 and 30°C) [Microbacterium oxydans]; 1.4 s-1 for (S)-1-phenylethanamine (mutant enzyme T198F, at pH 6.5 and 30°C) [Microbacterium oxydans]; 1.55 s-1 for (S)-1-phenylethanamine (mutant enzyme M226F, at pH 6.5 and 30°C) [Microbacterium oxydans]; 4.15 s-1 for (S)-1-phenylethanamine (wild type enzyme, at pH 6.5 and 30°C) [Microbacterium oxydans]
kcat/KM: 0.003 mM-1 s-1 for 2-methyl-1,2,3,4-tetrahydroquinoline (wild type enzyme, at pH 6.5 and 30°C) [Microbacterium oxydans]; 0.1 mM-1 s-1 for 2-methyl-1,2,3,4-tetrahydroquinoline (mutant enzyme M226F, at pH 6.5 and 30°C) [Microbacterium oxydans]; 0.19 mM-1 s-1 for (S)-1-phenylethanamine (mutant enzyme T198F/L199S/M226F, at pH 6.5 and 30°C) [Microbacterium oxydans]; 0.2 mM-1 s-1 for 2-methyl-1,2,3,4-tetrahydroquinoline (mutant enzyme L199T, at pH 6.5 and 30°C) [Microbacterium oxydans]; 0.21 mM-1 s-1 for (S)-1-phenylethanamine (mutant enzyme Y459T, at pH 6.5 and 30°C) [Microbacterium oxydans]; 0.22 mM-1 s-1 for 2-methyl-1,2,3,4-tetrahydroquinoline (mutant enzyme T198F, at pH 6.5 and 30°C) [Microbacterium oxydans]; 0.28 mM-1 s-1 for (S)-1-phenylethanamine (mutant enzyme T198F/L199S, at pH 6.5 and 30°C) [Microbacterium oxydans]; 0.68 mM-1 s-1 for 2-methyl-1,2,3,4-tetrahydroquinoline (mutant enzyme T198F/L199S, at pH 6.5 and 30°C) [Microbacterium oxydans]; 0.84 mM-1 s-1 for (S)-1-phenylethanamine (mutant enzyme L199T, at pH 6.5 and 30°C) [Microbacterium oxydans]; 0.92 mM-1 s-1 for 2-methyl-1,2,3,4-tetrahydroquinoline (mutant enzyme Y459T, at pH 6.5 and 30°C) [Microbacterium oxydans]; 1.15 mM-1 s-1 for 2-methyl-1,2,3,4-tetrahydroquinoline (mutant enzyme T198F/L199S/M226F, at pH 6.5 and 30°C) [Microbacterium oxydans]; 1.42 mM-1 s-1 for (S)-1-phenylethanamine (mutant enzyme T198F, at pH 6.5 and 30°C) [Microbacterium oxydans]; 2.35 mM-1 s-1 for (S)-1-phenylethanamine (mutant enzyme M226F, at pH 6.5 and 30°C) [Microbacterium oxydans]; 7.42 mM-1 s-1 for (S)-1-phenylethanamine (wild type enzyme, at pH 6.5 and 30°C) [Microbacterium oxydans]
Variants: L199T (the mutant shows reduced catalytic efficiency with (S)-1-phenylethanamine and increased catalytic efficiency with 2-methyl-1,2,3,4-tetrahydroquinoline compared to the wild type enzyme) [Microbacterium oxydans]; M226F (the mutant shows reduced catalytic efficiency with (S)-1-phenylethanamine and increased catalytic efficiency with 2-methyl-1,2,3,4-tetrahydroquinoline compared to the wild type enzyme) [Microbacterium oxydans]; T198F (the mutant shows reduced catalytic efficiency with (S)-1-phenylethanamine and increased catalytic efficiency with 2-methyl-1,2,3,4-tetrahydroquinoline compared to the wild type enzyme) [Microbacterium oxydans]; T198F/L199S (the mutant exhibits 240times higher catalytic efficiency with 2-methyl-1,2,3,4-tetrahydroquinoline than the wild type enzyme. The mutant shows reduced catalytic efficiency with (S)-1-phenylethanamine compared to the wild type enzyme) [Microbacterium oxydans]; T198F/L199S/M226F (the mutant exhibits 406times higher catalytic efficiency with 2-methyl-1,2,3,4-tetrahydroquinoline than the wild type enzyme. The mutant shows reduced catalytic efficiency with (S)-1-phenylethanamine compared to the wild type enzyme) [Microbacterium oxydans]; Y459T (the mutant shows reduced catalytic efficiency with (S)-1-phenylethanamine and increased catalytic efficiency with 2-methyl-1,2,3,4-tetrahydroquinoline compared to the wild type enzyme) [Microbacterium oxydans]
Subunits: x * 50000, SDS-PAGE [Microbacterium oxydans]
Cloning: expressed in Escherichia coli BL21(DE3) cells [Microbacterium oxydans]
Purification: DEAE column chromatography, and Superdex 200 gel filtration [Microbacterium oxydans]
Names used: CHAO [Microbacterium oxydans]

Yan, D.Z.; Li, X.; Li, C.Z.; Mao, L.Q.; Chi, X.Q.; Zhou, N.Y.; Liu, D.Y. Genome-wide identification and characterization of genes encoding cyclohexylamine degradation in a novel cyclohexylamine-degrading bacterial strain of Pseudomonas plecoglossicida NyZ12 (2017), J. Biotechnol., 251, 166-173 .
Organisms: Pseudomonas plecoglossicida, Pseudomonas plecoglossicida NyZ12
Natural substrates and products: cyclohexylamine + O2 + H2O -> cyclohexanone + NH3 + H2O2 [Pseudomonas plecoglossicida, Pseudomonas plecoglossicida NyZ12]
Names used: chaA [Pseudomonas plecoglossicida]; CHAO [Pseudomonas plecoglossicida]

Li, G.; Yao, P.; Cong, P.; Ren, J.; Wang, L.; Feng, J.; Lau, P.C.; Wu, Q.; Zhu, D. New recombinant cyclohexylamine oxidase variants for deracemization of secondary amines by orthogonally assaying designed mutants with structurally diverse substrates (2016), Sci. Rep., 6, 24973 .
Organisms: Microbacterium oxydans
Natural substrates and products: cyclohexylamine + O2 + H2O -> cyclohexanone + NH3 + H2O2
Substrates and products: (1R)-1-(4-chlorophenyl)ethan-1-amine + H2O + O2 -> 1-(4-chlorophenyl)ethanone + NH3 + H2O2; (1R)-1-phenylethan-1-amine + H2O + O2 -> 1-phenylacetaldehyde + NH3 + H2O2; (1S)-1-(4-chlorophenyl)ethan-1-amine + H2O + O2 -> 1-(4-chlorophenyl)ethanone + NH3 + H2O2; (1S)-1-phenylethan-1-amine + H2O + O2 -> 1-phenylacetaldehyde + NH3 + H2O2; (1S)-1-phenylpropan-1-amine + H2O + O2 -> 1-phenylpropan-1-one + NH3 + H2O2; (2R)-heptan-2-amine + H2O + O2 -> heptan-2-one + NH3 + H2O2; (2S)-heptan-2-amine + H2O + O2 -> heptan-2-one + NH3 + H2O2; (S)-N-benzyl-1-phenylethylamine + O2 + H2O -> ?; no activitiy towards (R)-N-(prop-2-yn-1-yl)-2, 3-dihydro-1H-inden-1-amine, 1-(4-methoxybenzyl)-1,2,3,4,5,6,7,8-octahydroisoquinoline, (S)-N-methyl-1-phenylethanamine, and 1-methyl-1,2,3,4-tetrahydroisoquinoline
Variants: L199F (the mutant is more active than the wild type enzyme toward the primary amines); L199I (the mutant is more active than the wild type enzyme toward the primary amines); L199T (the mutation enhances the enzyme activity toward the secondary amines); M226A (the mutant exhibits enhanced activity relative to the wild type enzyme for most (S)-enantiomers of primary amines and some secondary amines); M226I (the mutant is more active than the wild type enzyme toward the primary amines); M226T (the mutant is more active than the wild type enzyme toward the primary amines); T198A (the mutant exhibits enhanced activity relative to the wild type enzyme for most (S)-enantiomers of primary amines and some secondary amines); T198F (the mutation enhances the enzyme activity toward the secondary amines); T198F/L199S/M226F (the substrate 2-methyl-1, 2, 3, 4-tetrahydroquinoline is deracemized by the triple mutant); T198I (the mutant is more active than the wild type enzyme toward the primary amines); Y321A (the mutation enhances the enzyme activity toward the secondary amines); Y321F (the mutation enhances the enzyme activity toward the secondary amines); Y321I (the mutation enhances the enzyme activity toward the secondary amines and displays an enhanced catalytic efficiency toward 1-(4-methoxybenzyl)-1,2,3,4,5,6,7,8-octahydroisoquinoline); Y321I/M226T (the double mutant acts on (S)-N-(prop-2-yn-1-yl)-2,3-dihydro-1H-inden-1-amine); Y321T (the mutation enhances the enzyme activity toward the secondary amines)
Cloning: expressed in Escherichia coli Top10 cells
Names used: CHAO